etomoxir
Homo sapiens, Comparative Toxicogenomics Database, MeSH C054207

Interactions in context:
- [etomoxir co-treated with osteum] results in increased expression of GCLM mRNA (PMID 38631510)
- [etomoxir co-treated with osteum] results in increased expression of HMOX1 mRNA (PMID 38631510)
- [etomoxir co-treated with osteum] results in increased expression of SQSTM1 mRNA (PMID 38631510)

Effects on cell and tissue processes:
- (4-methyl-1-naphthyl)-(1-pentylindol-3-yl)methanone inhibits the reaction [etomoxir results in decreased ATP biosynthetic process], in Kidney Tubules, Proximal, Cell Line (PMID 30796436)
- etomoxir results in decreased ATP biosynthetic process, in Kidney Tubules, Proximal, Cell Line (PMID 30796436)
- THJ-2201 inhibits the reaction [etomoxir results in decreased ATP biosynthetic process], in Kidney Tubules, Proximal, Cell Line (PMID 30796436)
- etomoxir inhibits the reaction [Oxygen inhibits the reaction [Oxygen deficiency results in decreased cell population proliferation]], in Prostate, Cell Line, Tumor (PMID 26087400)
- etomoxir promotes the reaction [Oxygen deficiency results in decreased cell population proliferation], in Prostate, Cell Line, Tumor (PMID 26087400)
- etomoxir results in decreased fatty acid oxidation, in Hepatocytes, Cell Line, Mitochondria (PMID 28903485)
- etomoxir results in decreased fatty acid oxidation, in Liver, Cell Line, Tumor, Mitochondria (PMID 32535746)
- etomoxir results in decreased fatty acid oxidation, in Blood, Cell Line, Tumor (PMID 34397122)
- [etomoxir results in decreased fatty acid oxidation] which results in decreased oxidation of Palmitic Acid, in Liver, Cell Line, Tumor, Mitochondria (PMID 32535746)
- etomoxir inhibits the reaction [Oxygen inhibits the reaction [Oxygen deficiency results in increased lipid biosynthetic process]], in Prostate, Cell Line, Tumor, Extracellular Vesicles (PMID 26087400)
- etomoxir results in increased lipid biosynthetic process, in Prostate, Cell Line, Tumor (PMID 26087400)
- [etomoxir co-treated with osteum] results in increased lipid droplet formation, in Liver, Hepatocytes, Cell Line (PMID 38631510)
- CB-839 promotes the reaction [etomoxir results in increased negative regulation of cell migration], in Mammary Glands, Human, Cell Line, Tumor (PMID 31040181)
- etomoxir promotes the reaction [CB-839 results in increased negative regulation of cell migration], in Mammary Glands, Human, Cell Line, Tumor (PMID 31040181)
- etomoxir results in increased negative regulation of cell migration, in Mammary Glands, Human, Cell Line, Tumor (PMID 31040181)
- etomoxir results in increased negative regulation of cell population proliferation, in Mammary Glands, Human, Cell Line, Tumor (PMID 31040181)
- [etomoxir co-treated with CB-839] results in increased positive regulation of cell death, in Mammary Glands, Human, Cell Line, Tumor (PMID 31040181)
- etomoxir inhibits the reaction [CB-839 results in increased positive regulation of cell death], in Mammary Glands, Human, Cell Line, Tumor (PMID 31040181)
- etomoxir inhibits the reaction [Oxygen promotes the reaction [Oxygen deficiency results in increased reactive oxygen species biosynthetic process]], in Prostate, Cell Line, Tumor, Intracellular Space (PMID 26087400)
- etomoxir affects regulation of mitochondrial membrane potential, in Liver, Cell Line, Mitochondria (PMID 37046073)
- etomoxir results in increased response to antineoplastic agent, in Mammary Glands, Human, Cell Line, Tumor (PMID 31040181)
- [etomoxir results in increased response to antineoplastic agent] which results in increased susceptibility to CB-839, in Mammary Glands, Human, Cell Line, Tumor (PMID 31040181)
